References for The Electrically Tunable Nano-Pore (ET-NP) Family (TC 1.D.229)

Wu, Y., Z. Gu, C. Lu, C. Hu, and J. Qu. (2023). In situ regulation of selectivity and permeability by electrically tuning pore size in trans-membrane ion process. Water Res 244: 120478. [Epub: Ahead of Print]